Reaction: thiosulfate (MNXM1094289) + O-acetyl-L-homoserine (MNXM1371312) + Thioredoxin (MNXM741334) = L-homocysteine (MNXM123) + H(+) (MNXM1) + acetate (MNXM26) + sulfite (MNXM726339) + trdox (MNXM729079)
Mass and charge balanced.
Compounds:
- thiosulfate (MNXM1094289; chebi:33542), HO3S2, charge -1, SMILES [H]SS(=O)(=O)[O-]
- O-acetyl-L-homoserine (MNXM1371312; chebi:57716), C6H11NO4, charge 0, SMILES CC(=O)OCC[C@H]([NH3+])C(=O)[O-]
- Thioredoxin (MNXM741334; keggC:C00342), C10H14N4O4S2*4, charge 0, SMILES [*]N[C@@H](CS)C(=O)N[C@@H]([*])C(=O)N[C@@H]([*])C(=O)N[C@@H](CS)C([*])=O
- L-homocysteine (MNXM123; chebi:58199), C4H9NO2S, charge 0, SMILES [NH3+][C@@H](CCS)C(=O)[O-]
- H(+) (MNXM1; mnx:PROTON), H, charge 1, SMILES [H+]
- acetate (MNXM26; chebi:30089), C2H3O2, charge -1, SMILES CC(=O)[O-]
- sulfite (MNXM726339; chebi:17359), O3S, charge -2, SMILES O=S([O-])[O-]
- trdox (MNXM729079; seedM:cpd11420), C10H13N4O4S2*4, charge 1, SMILES [*][NH2+][C@H]1CSSC[C@@H](C([*])=O)NC(=O)[C@H]([*])NC(=O)[C@H]([*])NC1=O

The same reaction in each source database:
- ModelSEED: H2S2O3 + O-Acetyl-L-homoserine + trdrd = Acetate + H+ + Sulfite + Homocysteine + trdox

Names: O-acetyl-L-homoserine acetate-lyase (L-homocysteine forming); R02026; rxn689_p

Source identifiers: ModelSEED rxn06078, ModelSEED rxn31910
MetaNetX MNXR152914
